Candidate Homo sapiens genes, from OCR of the figure and alias matching: TPMT, GMPS, HPRT1

Caption: Metabolic pathway for azathioprine and mercaptopurine. AZA: Azathioprine; 6-MP: 6-mercaptopurine; 6-TU: Thiouric acid; 6-MMP: 6-methylmercaptopurine; 6-TIMP: 6-thioinosine-monophosphate; 6-MMPR: Methyl-mercaptopurine ribonucleotide; 6-TGN: Thioguanine nucleotide; XO: Xanthine oxidase; TPMT: Thiopurine methyltransferase; HPRT: Hypoxanthine phosphoribosyl transferase; IMPDH: Inosine monophosphate dehydrogenase; GMPS: Guanosine monophosphate synthetase.
Paper: Thiopurines and inflammatory bowel disease: Current evidence and a historical perspective. Jordan E Axelrad, et al. World J Gastroenterol. 2016 Dec 14;22(46):10103-10117. PMC5155169, Figure 2
Pathway figure: Metabolic pathway for azathioprine and mercaptopurine
